oleate β-oxidation (isomerase-dependent)

Organism: Saccharomyces cerevisiae S288C
Source: YeastCyc 27.5

Identifier: PWY-7291
Pathway class: Fatty Acid Degradation
Linked pathways: (2E,5Z)-tetradecenoyl-CoA -> oleate β-oxidation (thioesterase-dependent); oleoyl-CoA -> oleate biosynthesis; (2E)-dodec-2-enoyl-CoA -> fatty acid β-oxidation (peroxisome); (3Z)-dodec-3-enoyl-CoA -> after one cycle of β-oxidation; (5Z)-tetradecenoyl-CoA -> after two cycles of β-oxidation; coenzyme A -> two cycles of β-oxidation
Evidence: experimental
References: PMID 12697341, 5325972, 3332968, 8685242, 9837886, 9813046, 19830908, 2189786

Summary:
Saccharomyces cerevisiae is able to grow on various carbon sources including fatty acids. Saturated fatty acids or fatty acids with trans-double bonds at even-numbered positions can be completely degraded in the β-oxidation cycle (fatty acid β-oxidation (peroxisome)). The β-oxidation of saturated fatty acids is a straightforward process which requires the participation of three enzymes, i.e. acyl-CoA oxidase (POX1), the multifunctional hydratase/dehydrogenase (FOX2) and the thiolase (POT1). At the end of the process stands a saturated fatty acid shortened by 2 carbon units (acetyl-CoA) which is further metabolized in the tricarboxylic acid cycle (see TCA cycle II (plants and fungi)) [PMID 12697341]. However, unsaturated fatty acids with cis- or trans-double bonds at odd-numbered positions or cis-double bonds at even-numbered positions entails the involvement of so-called auxiliary enzymes (see oleate β-oxidation (thioesterase-dependent) and oleate β-oxidation (reductase-dependent)). 

The major pathway for the break-down of oleate via β-oxidation is the isomerase-dependent pathway depicted here. This pathway only requires the catalytic activity of one additionally auxiliary enzyme, i.e. Δ3,Δ2-enoyl-CoA isomerase after which the pathway has been named. After two cycles of β-oxidation the double bond of oleoyl-CoA is moved from Δ9 into the Δ5 position and has additionally been received a trans-double bond at position 2 by the catalytic action of fatty-acyl coenzyme A oxidase (POX1) [PMID 2189786, 8685242, 19830908]. The intermediate (2E,5Z)-tetradecenoyl-CoA goes through another cycle of β-oxidation after which (3Z)-dodec-3-enoyl-CoAis isomerized by Δ3-Δ2 -enoyl-CoA isomerase to form (2E)-dodec-2-enoyl-CoA. The resulting (2E)-dodec-2-enoyl-CoA is now a proper substrate for further β-oxidation in the cycle. As all the enzymes involved in fatty acid β-oxidation also the auxiliary Δ3,Δ2-enoyl-CoA isomerase (ECI1) is inducible by fatty acids (e.g. oleate) [PMID 9837886, 9813046] which also causes increased proliferation of the peroxisomal compartment [PMID 5325972, 3332968]. In addition to fatty acids with double bonds on odd-numbered positions ECI1 also is discussed as an requirement for the break-down at even-numbered double bonds of fatty acids [PMID 9813046].

Steps:
1. oleoyl-CoA + 2 oxygen + 2 H2O + 2 NAD+ + 2 coenzyme A => (5Z)-tetradecenoyl-CoA + 2 hydrogen peroxide + 2 NADH + 2 acetyl-CoA + 2 H+ (RXN-14575)
   no enzyme is linked to this step in the database
2. (5Z)-tetradecenoyl-CoA + oxygen => (2E,5Z)-tetradecenoyl-CoA + hydrogen peroxide (EC 1.3.3.6; RXN-14576)
   enzyme: fatty acyl-CoA oxidase, encoded by POX1 (YGL205W); evidence: experimental, PMID 2189786, 11431484, 3332968, 8662598, 8670793, 8993556
3. (2E,5Z)-tetradecenoyl-CoA + oxygen + H2O + coenzyme A => (3Z)-dodec-3-enoyl-CoA + hydrogen peroxide + acetyl-CoA (RXN-14577)
   no enzyme is linked to this step in the database
4. (3Z)-dodec-3-enoyl-CoA <=> (2E)-dodec-2-enoyl-CoA (EC 5.3.3.8; RXN-7931)
   enzyme: putative dodecenoyl-CoA isomerase, encoded by DCI1 (YOR180C)
   enzyme: Δ3,Δ2-enoyl-CoA isomerase, encoded by ECI1 (YLR284C); evidence: experimental, PMID 9837886, 9813046, 11302517, 11399063, 14741345

Genes (3): POX1, DCI1, ECI1
